EC 4.8.1.2: aliphatic aldoxime dehydratase

Reaction catalysed:
- an aliphatic aldoxime = a nitrile + H2O
Other names: aliphatic aldoxime hydro-lyase
Comments:
- The enzyme from Pseudomonas chlororaphis contains Ca(2+) and protoheme IX, the iron of which must be in the form iron(II) for activity.
- The enzyme exhibits a strong preference for aliphatic aldoximes, such as butyraldoxime and acetaldoxime, over aromatic aldoximes, such as pyridine-2-aldoxime, which is a poor substrate.
- No activity was found with the aromatic aldoximes benzaldoxime and pyridine-4-aldoxime.
- Formerly EC 4.99.1.5.
Class: Lyases (EC 4.-.-.-) > Nitrogen-oxygen lyases (EC 4.8.-.-) > Hydro-lyases (EC 4.8.1.-)
Rhea reactions: an aliphatic aldoxime = a nitrile + H2O (RHEA:11316)
Cofactors recorded on its proteins: heme b (4), Ca(2+) (1)

Swiss-Prot proteins (4 in 4 organisms):
- Pseudomonas chlororaphis (Pseudomonas aureofaciens): oxdA (Q7WSJ4)
- Pseudomonas sp: oxd (Q4W7T3)
- Rhodococcus erythropolis (Arthrobacter picolinophilus): oxd (Q76K71)
- Rhodococcus globerulus: oxd (Q76EV4)
